Text mining of the figure suggests these Homo sapiens genes: SHH, SMO, GLI1
Text mining of the figure suggests these Mus musculus genes: Shh, Smo, Gli1, Gh

Caption: Model of how RACK1 mediates activation of SHH/GLI signaling in NSCLC Cells. Left, normal lung cells have low expression level of RACK1, and Smo is mainly localized in the cytoplasm, not on the cell membrane. Cytoplasmic Smo has little ability to stimulate Gli1 activation. Right, NSCLC cells express high levels of RACK1 that binds, transports, and activates Smo on the cell membrane in response to the SHH ligand. This results in translocation of Gli1 from the cytoplasm to the nucleus, leading to increased Gli1 levels and subsequent activation of downstream target genes.
Paper: RACK1 Promotes Non-small-cell Lung Cancer Tumorigenicity through Activating Sonic Hedgehog Signaling Pathway. Shuo Shi, et al. J Biol Chem. 2012 Mar 9;287(11):7845-7858. PMC3318742, F8
Pathway figure: Model of how RACK1 mediates activation of SHH/GLI signaling in NSCLC Cells
